pyridinium-3,5-bisthiocarboxylic acid mononucleotide nickel chelatase
EC 4.99.1.12
Class: Lyases > Other lyases > Sole sub-subclass for lyases that do not belong in the other subclasses
Systematic name: Ni(II)-pyridinium-3,5-bisthiocarboxylate mononucleotide nickel-lyase (pyridinium-3,5-bisthiocarboxylate-mononucleotide-forming)
Also called: LarC; P2TMN nickel chelatase

## Reaction
Ni(II)-pyridinium-3,5-bisthiocarboxylate mononucleotide = pyridinium-3,5-bisthiocarboxylate mononucleotide + Ni2+

## Reactions in KEGG
Ni(II)-pyridinium-3,5-bisthiocarboxylate mononucleotide <=> Pyridinium-3,5-bisthiocarboxylate mononucleotide + Nickel(2+) (R11921)

## Substrates
Ni(II)-pyridinium-3,5-bisthiocarboxylate mononucleotide

## Products
pyridinium-3,5-bisthiocarboxylate mononucleotide; Ni2+

## Comment
This enzyme, found in Lactobacillus plantarum, is involved in the biosynthesis of a nickel-pincer cofactor. It catalyses the insertion of Ni2+ into the cofactor forming a covalent bond between a carbon atom and the nickel atom.

## Orthologs
pyridinium-3,5-bisthiocarboxylic acid mononucleotide nickel chelatase (larC, K09121)

## History
EC 4.99.1.12 created 2017

## References
Desguin B et al. Lactate racemase is a nickel-dependent enzyme activated by a widespread maturation system. Nat Commun 5:3615 (2014) PMID:24710389
Desguin B et al. Nickel-pincer cofactor biosynthesis involves LarB-catalyzed pyridinium carboxylation and LarE-dependent sacrificial sulfur insertion. Proc Natl Acad Sci U S A 113:5598-603 (2016) PMID:27114550
